Data on one enzyme class from the literature (BRENDA) (part 2 of 2)

Localisation:
- cytoplasm; Homo sapiens [Jaszczur 2013, Coker 2006]
- cytosol; Mus musculus, Homo sapiens [Demorest 2011]

Source tissue:
- culture condition:CD4+ cell; Homo sapiens [Monajemi 2012]
- HEK-293T cell; Homo sapiens [Li 2012, Olson 2012, Zhang 2003]
- Huh-7.5 cell; Homo sapiens [Zhu 2015]
- monocyte; Homo sapiens [Monajemi 2012]
- T-cell; Homo sapiens [Jaszczur 2013]

Post-translational modification:
- phosphoprotein (phosphorylation directly regulates the intrinsic DNA cytidine deaminase activity of activation-induced deaminase and APOBEC3G protein); Mus musculus, Homo sapiens [Demorest 2011]

Variants:
- CD2-2, possessing the deamination activity, incorporated efficiently into HIV-1 is unable to mutate viral cDNA. Construction of three A3G mutants CD1-1, CD2-2 and CD2-1, which contain duplicate CD1 domain, duplicate CD2 domain, and position switched CD domain, respectively. The two CD domains are functionally equivalent in virion encapsidation and the interaction with HIV-1 Vif of hA3G, whereas CD domain switch or replacement greatly affect the sensitivity to Vif-induced degradation, editing and antiviral activity of hA3G. The switch of the CD domain affects nucleotide sequence preference pattern of the deaminase. The mutants show a nucleotide sequence preference pattern; Homo sapiens [Li 2011]
- comparison of Apo3G native and monomeric N-mutant F/W ssDNA substrate binding and catalysis, overview; Homo sapiens [Chelico 2010]
- phospho-mimetic mutations inhibit DNA cytidine deaminase activity; Mus musculus, Homo sapiens [Demorest 2011]
- C243A/C321A/C356A (the mutation has no effect on localization, deamination, oligomerization, or HIV-1 Vif-deficient restriction capabilities. The mutant is only partially resistant to inhibitor MN256.0105, with recovered deamination efficiency of 19%); Homo sapiens [Olson 2012]
- C288A/C291A (the mutant enzyme shows about 18% activity compared to the wild type enzyme); Homo sapiens [Zhang 2003]
- C321A (the mutation has no effect on localization, deamination, oligomerization, or HIV-1 Vif-deficient restriction capabilities. The mutant is only partially resistant to inhibitor MN256.0105, with recovered deamination efficiency of 21%); Homo sapiens [Olson 2012]
- C97A/C100A (the mutant enzyme shows about 18% activity compared to the wild type enzyme); Homo sapiens [Zhang 2003]
- D264A (the variant has 5% of the catalytic efficiency of the wild type protein); Homo sapiens [Lu 2015]
- D316R/D317R (the mutant shows about 180% deamination activity and about 200% single-stranded DNA binding compared to the wild type enzyme); Homo sapiens [Holden 2008]
- D316R/D317R (the mutations increase affinity for substrate and deamination specificity); Homo sapiens [Rausch 2009]
- D370A (the variant has 16% of the catalytic efficiency of the wild type protein); Homo sapiens [Lu 2015]
- E259Q (site-directed mutagenesis); Mus musculus [Demorest 2011]
- F126A/W127A (site-directed mutagenesis, the N-terminal CD1 domain mutant, that shows disrupted dimerization at the predicted CD1-CD1 dimer interface, predominantly converts Apo3G to a monomer that binds single-stranded DNA, Alu RNA, and catalyzes processive C to U deaminations with 3'-5' deamination polarity, similar to wild-type Apo3G. The mutation causes severe disruption in oligomer formation resulting in about 92% monomers and 8% dimers, with no larger oligomer forms detected); Homo sapiens [Chelico 2010]
- F126A/W127A (the mutant has altered DNA scanning properties in jumping which results in decreased abilities to induce mutagenesis during reverse transcription. The mutant demonstrates a stronger preference than native enzyme for C residues at the 5'-ssDNA end and is processive); Homo sapiens [Feng 2011]
- F126A/W127A (the mutant interferes with head-to-head dimerization but retains many of the salient biochemical properties observed in the native protein); Homo sapiens [Jaszczur 2013]
- F202A (the mutation causes a decrease of the enzyme activity); Homo sapiens [Furukawa 2009]
- F241K (the mutation causes a decrease of the enzyme activity); Homo sapiens [Furukawa 2009]
- F268A (the variant has 25% of the catalytic efficiency of the wild type protein); Homo sapiens [Lu 2015]
- F298A (the mutant shows about 10% deamination activity compared to the wild type enzyme); Homo sapiens [Holden 2008]
- H186R (the clinical mutant is associated with high viral loads. The mutant has altered DNA scanning properties in sliding which results in decreased abilities to induce mutagenesis during reverse transcription. The mutant retains a strong preference for deamination of the 5'-CCC motif and exhibits a processivity factor that is similar to native enzym); Homo sapiens [Feng 2011]
- H248G (the variant has 158% of the catalytic efficiency of the wild type protein); Homo sapiens [Lu 2015]
- H250A (the variant has 266% of the catalytic efficiency of the wild type protein); Homo sapiens [Lu 2015]
- H257A (the mutant enzyme shows about 10% activity compared to the wild type enzyme); Homo sapiens [Zhang 2003]
- H81A (the mutant enzyme shows about 25% activity compared to the wild type enzyme); Homo sapiens [Zhang 2003]
- I314A/Y315A (site-directed mutagenesis, C-terminal CD2 domain mutant, C-terminal CD2 domain mutant, mutation at the Apo2 tetrameric interface and predicted CD1 oligomerization region, the mutant contains about 12% tetramers with no larger oligomeric forms); Homo sapiens [Chelico 2010]
- L235A (the mutation causes a decrease of the enzyme activity); Homo sapiens [Furukawa 2009]
- L235K (the mutation causes a decrease of the enzyme activity); Homo sapiens [Furukawa 2009]
- L242A (the mutation causes a decrease of the enzyme activity); Homo sapiens [Furukawa 2009]
- L242K (the mutation causes a decrease of the enzyme activity); Homo sapiens [Furukawa 2009]
- N244A (the mutant shows no deamination activity); Homo sapiens [Holden 2008]
- P210A (the variant has 1% of the catalytic efficiency of the wild type protein); Homo sapiens [Lu 2015]
- P210G (the variant has 10% of the catalytic efficiency of the wild type protein); Homo sapiens [Lu 2015]
- Q245A (the mutation nearly abolishes the catalytic efficiency to 5% compared to the wild type protein); Homo sapiens [Lu 2015]
- Q380A (the variant has 68% of the catalytic efficiency of the wild type protein); Homo sapiens [Lu 2015]
- R213E (the mutant shows about 3% deamination activity compared to the wild type enzyme); Homo sapiens [Holden 2008]
- R215E (the mutant shows no deamination activity); Homo sapiens [Holden 2008]
- R256A (the mutation nearly abolishes the catalytic efficiency to 1% compared to the wild type protein); Homo sapiens [Lu 2015]
- R256E (the mutant shows about 3% deamination activity compared to the wild type enzyme); Homo sapiens [Holden 2008]
- R313A/D316A/D317A/Q318A (site-directed mutagenesis, C-terminal CD2 domain mutant, mutation at the Apo2 tetrameric interface and predicted CD1 oligomerization region, the mutant contains about 12% tetramers with no larger oligomeric forms); Homo sapiens [Chelico 2010]
- R313E/R320D (the mutant shows no deamination activity and about 75% single-stranded DNA binding compared to the wild type enzyme); Homo sapiens [Holden 2008]
- R374A (the variant has 3% of the catalytic efficiency of the wild type protein); Homo sapiens [Lu 2015]
- R374E/R376D (the mutant shows less than 10% deamination activity and about 50% single-stranded DNA binding compared to the wild type enzyme); Homo sapiens [Holden 2008]
- R376A (the variant has 15% of the catalytic efficiency of the wild type protein); Homo sapiens [Lu 2015]
- T203A (the mutation causes a decrease of the enzyme activity); Homo sapiens [Furukawa 2009]
- T218A (site-directed mutagenesis); Mus musculus [Demorest 2011]
- T218E (site-directed mutagenesis); Mus musculus [Demorest 2011]
- T27A (site-directed mutagenesis); Mus musculus [Demorest 2011]
- T27E (site-directed mutagenesis); Mus musculus [Demorest 2011]
- V233A (the mutation causes a decrease of the enzyme activity); Homo sapiens [Furukawa 2009]
- V233K (the mutation causes a decrease of the enzyme activity); Homo sapiens [Furukawa 2009]
- W232A (the mutation causes a decrease of the enzyme activity); Homo sapiens [Furukawa 2009]
- W285A (the mutant shows no deamination activity); Homo sapiens [Holden 2008]
- Y124A/Y125A (site-directed mutagenesis, the N-terminal CD1 domain mutant is composed of roughly 47% monomers, 42% dimers, 10% tetramers, and 1% much larger molecular mass species of about 650 kDa); Homo sapiens [Chelico 2010]
- Y315A (the mutant shows no deamination activity); Homo sapiens [Holden 2008]

Subunits:
- A3G contains two cytidine deaminase domains. The CD2 domain possesses the deamination activity; Homo sapiens [Li 2011]
- APOBEC3G cytidine deaminase catalytically inactive N-terminal CD1 domain has a predicted large net positive charge, in contrast to the catalytically active CD2 domain, and is likely to govern the mobility of APOBEC3G cytidine deaminase on ssDNA, which should depend on metal ion concentration; Homo sapiens [Senavirathne 2012]
- Apo3G has a catalytically inactive N-terminal CD1 domain and an active C-terminal CD2 domain. Apo3G exists as monomers, dimers, tetramers, and higher order oligomers whose distributions depend on DNA substrate and salt; Homo sapiens [Chelico 2010]
- the enzyme is a mix of monomers, dimers, and higher order oligomers; Homo sapiens [Jaszczur 2013]
- dimer; Homo sapiens [Shlyakhtenko 2012, Chelico 2006]
- monomer or dimer (x * 46000, the enzyme is active in monomeric, dimeric, and larger oligomeric states); Homo sapiens [Rausch 2009]

Molecular weight:
- 46000 Da (x * 46000, the enzyme is active in monomeric, dimeric, and larger oligomeric states); Homo sapiens [Rausch 2009]
- 88000 Da (gel filtration); Homo sapiens [Chelico 2006]

pH optimum:
- 7.3 (assay at); Homo sapiens [Chelico 2010]
- 7.6 (assay at); Mus musculus, Homo sapiens [Demorest 2011]

Temperature optimum:
- 37 °C (assay at); Homo sapiens, Mus musculus [Chelico 2010, Demorest 2011]

Crystal structure:
- carboxy-terminal deaminase domain 2 of APOBEC3G (residues 197-380), hanging drop vapor diffusion method, using 100 mM MES, pH 6.5, 40% (w/v) PEG 200, at 18°C; Homo sapiens [Holden 2008]
- head-to-tail dimer of the A3G catalytic deamination domain A3G-CD2, sitting drop vapor diffusion method, using 0.1 M sodium citrate tribasic dehydrate, pH 5.6, 20% (v/v) 2-propanol, 20% (w/v) polyethylene glycol 4000; Homo sapiens [Lu 2015]
- sitting drop vapor diffusion method at 4°C, crystal structure of the catalytic domain of HIV-1 restriction factor APOBEC3G in complex with ssDNA at 1.86 A resolution; Homo sapiens [Maiti 2018]

Cloning:
- expressed in baculovirus-infected sf9 insect cells; Homo sapiens [Chelico 2006]
- expressed in Escherichia coli BL21(DE3) cells and in Sf9 insect cells; Homo sapiens [Holden 2008]
- expressed in Escherichia coli BL21(DE3/RIL) cells; Homo sapiens [Furukawa 2009]
- expressed in Escherichia coli Rosetta(DE3)plys and BW310 cells; Homo sapiens [Lu 2015]
- expressed in HEK-293 cells; Homo sapiens [Sadler 2012]
- expressed in Sf9 insect cells; Homo sapiens [Rausch 2009, Feng 2011]
- expression of activation-induced deaminase, i.e. AID, and APOBEC3G in Escherichia coli strain BW310 and in human HEK293T cells; Mus musculus, Homo sapiens [Demorest 2011]
- glutathione S-transferase-tagged enzyme is expressed in Escherichia coli; Homo sapiens [Zhang 2003]
- incorporation of hA3G CD1 and CD2 domain mutants into HIV-1. Cotransfection of plasmids coding HIV-1 vif and plasmids containing either wild-type or mutant hA3G in 293T cells; Homo sapiens [Li 2011]
- the carboxyl-terminal catalytic domain is expressed in Escherichia coli BL-21 DE3 codon+RIL cells; Homo sapiens [Carpenter 2010]

Purification:
- glutathione Sepharose column chromatography and MonoQ column chromatography; Homo sapiens [Carpenter 2010]
- glutathione-Sepharose resin column chromatography and DEAE FF column chromatography; Homo sapiens [Rausch 2009]
- Ni Sepharose resin column chromatography; Homo sapiens [Furukawa 2009]
- Ni-NTA column chromatography and Superdex75 gel filtration; Homo sapiens [Lu 2015]
- Superdex 75 gel filtration; Homo sapiens [Holden 2008]

Enzyme: EC 3.5.4.B9: cytosine deaminase APOBEC3G.
Names used:
- cf. EC 3.5.4.14; Mus musculus [Demorest 2011]
- cf. EC 3.5.4.5; Mus musculus [Demorest 2011]
- A3G; Homo sapiens [Li 2012, Carpenter 2010, Li 2011, Shlyakhtenko 2012, Olson 2012, Rausch 2009, Sadler 2012, Monajemi 2012, Lu 2015, Holtz 2013, Zhu 2015]
- activation-induced deaminase; Mus musculus, Homo sapiens [Demorest 2011]
- Apo3G; Homo sapiens [Chelico 2010, Senavirathne 2012, Jaszczur 2013, Feng 2011]
- Apobec 3G; Homo sapiens [Jaszczur 2013]
- APOBEC3G; Homo sapiens, Mus musculus [Chelico 2010, Li 2012, Carpenter 2010, Demorest 2011, Senavirathne 2012, Li 2011, Jaszczur 2013, Olson 2012, Coker 2006, Pham 2007, Furukawa 2009, Rausch 2009, Feng 2011, Sadler 2012, Zhang 2003, Holden 2008, Suspene 2004, Monajemi 2012, Lu 2015, Holtz 2013, Zhu 2015, Adolph 2018, Maiti 2018]
- APOBEC3G cytidine deaminase; Homo sapiens [Senavirathne 2012]
- APOBEC3G DNA deaminase; Homo sapiens [Chelico 2006]
- apolipoprotein B mRNA editing enzyme, catalytic polypeptide-like 3G; Homo sapiens [Li 2012, Zhang 2003]
- apolipoprotein B mRNA-editing enzyme, catalytic polypeptide-like 3G; Homo sapiens [Rausch 2009]
- apolipoprotein B mRNA-editing, enzyme-catalytic, polypeptide-like 3G; Homo sapiens [Holtz 2013]
- CEM15; Homo sapiens [Zhang 2003]
- DNA cytidine deaminase; Mus musculus, Homo sapiens [Demorest 2011]
- single-stranded DNA deoxycytidine deaminase; Homo sapiens [Chelico 2010]
- single-stranded DNA-dependent deoxycytidine deaminase; Homo sapiens [Chelico 2010]
- ssDNA deoxycytidine deaminase; Homo sapiens [Chelico 2010]

References:
[Chelico 2010] Chelico, L.; Prochnow, C.; Erie, D.A.; Chen, X.S.; Goodman, M.F. Structural model for deoxycytidine deamination mechanisms of the HIV-1 inactivation enzyme APOBEC3G (2010), J. Biol. Chem., 285, 16195-16205.
[Li 2012] Li, M.; Shandilya, S.M.; Carpenter, M.A.; Rathore, A.; Brown, W.L.; Perkins, A.L.; Harki, D.A.; Solberg, J.; Hook, D.J.; Pandey, K.K.; Parniak, M.A.; Johnson, J.R.; Krogan, N.J.; Somasundaran, M.; Ali, A.; Schiffer, C.A.; Harris, R.S. First-in-class small molecule inhibitors of the single-strand DNA cytosine deaminase APOBEC3G (2012), ACS Chem. Biol., 7, 506-517.
[Carpenter 2010] Carpenter, M.A.; Rajagurubandara, E.; Wijesinghe, P.; Bhagwat, A.S. Determinants of sequence-specificity within human AID and APOBEC3G (2010), DNA Repair, 9, 579-587.
[Demorest 2011] Demorest, Z.L.; Li, M.; Harris, R.S. Phosphorylation directly regulates the intrinsic DNA cytidine deaminase activity of activation-induced deaminase and APOBEC3G protein (2011), J. Biol. Chem., 286, 26568-26575.
[Senavirathne 2012] Senavirathne, G.; Jaszczur, M.; Auerbach, P.A.; Upton, T.G.; Chelico, L.; Goodman, M.F.; Rueda, D. Single-stranded DNA scanning and deamination by APOBEC3G cytidine deaminase at single molecule resolution (2012), J. Biol. Chem., 287, 15826-15835.
[Li 2011] Li, X.; Ma, J.; Zhang, Q.; Zhou, J.; Yin, X.; Zhai, C.; You, X.; Yu, L.; Guo, F.; Zhao, L.; Li, Z.; Zeng, Y.; Cen, S. Functional analysis of the two cytidine deaminase domains in APOBEC3G (2011), Virology, 414, 130-136.
[Shlyakhtenko 2012] Shlyakhtenko, L.S.; Lushnikov, A.Y.; Miyagi, A.; Li, M.; Harris, R.S.; Lyubchenko, Y.L. Nanoscale structure and dynamics of ABOBEC3G complexes with single-stranded DNA (2012), Biochemistry, 51, 6432-6440.
[Jaszczur 2013] Jaszczur, M.; Bertram, J.G.; Pham, P.; Scharff, M.D.; Goodman, M.F. AID and Apobec3G haphazard deamination and mutational diversity (2013), Cell. Mol. Life Sci., 70, 3089-3108.
[Olson 2012] Olson, M.E.; Li, M.; Harris, R.S.; Harki, D.A.. Small-molecule APOBEC3G DNA cytosine deaminase inhibitors based on a 4-amino-1,2,4-triazole-3-thiol scaffold (2012), ChemMedChem, 8, 112-117.
[Coker 2006] Coker, H.A.; Petersen-Mahrt, S.K. The nuclear DNA deaminase AID functions distributively whereas cytoplasmic APOBEC3G has a processive mode of action (2006), DNA Repair, 6, 235-243.
[Pham 2007] Pham, P.; Chelico, L.; Goodman, M.F. DNA deaminases AID and APOBEC3G act processively on single-stranded DNA (2007), DNA Repair, 6, 689-692.
[Furukawa 2009] Furukawa, A.; Nagata, T.; Matsugami, A.; Habu, Y.; Sugiyama, R.; Hayashi, F.; Kobayashi, N.; Yokoyama, S.; Takaku, H.; Katahira, M. Structure, interaction and real-time monitoring of the enzymatic reaction of wild-type APOBEC3G (2009), EMBO J., 28, 440-451.
[Rausch 2009] Rausch, J.W.; Chelico, L.; Goodman, M.F.; Le Grice, S.F. Dissecting APOBEC3G substrate specificity by nucleoside analog interference (2009), J. Biol. Chem., 284, 7047-7058.
[Feng 2011] Feng, Y.; Chelico, L. Intensity of deoxycytidine deamination of HIV-1 proviral DNA by the retroviral restriction factor APOBEC3G is mediated by the noncatalytic domain (2011), J. Biol. Chem., 286, 11415-11426.
[Sadler 2012] Sadler, H.A.; Stenglein, M.D.; Harris, R.S.; Mansky, L.M. APOBEC3G contributes to HIV-1 variation through sublethal mutagenesis (2012), J. Virol., 84, 7396-7404.
[Chelico 2006] Chelico, L.; Pham, P.; Calabrese, P.; Goodman, M.F. APOBEC3G DNA deaminase acts processively 3' -> 5' on single-stranded DNA (2006), Nat. Struct. Mol. Biol., 13, 392-399.
[Zhang 2003] Zhang, H.; Yang, B.; Pomerantz, R.J.; Zhang, C.; Arunachalam, S.C.; Gao, L. The cytidine deaminase CEM15 induces hypermutation in newly synthesized HIV-1 DNA (2003), Nature, 424, 94-98.
[Holden 2008] Holden, L.G.; Prochnow, C.; Chang, Y.P.; Bransteitter, R.; Chelico, L.; Sen, U.; Stevens, R.C.; Goodman, M.F.; Chen, X.S. Crystal structure of the anti-viral APOBEC3G catalytic domain and functional implications (2008), Nature, 456, 121-124.
[Suspene 2004] Suspene, R.; Sommer, P.; Henry, M.; Ferris, S.; Guetard, D.; Pochet, S.; Chester, A.; Navaratnam, N.; Wain-Hobson, S.; Vartanian, J.P. APOBEC3G is a single-stranded DNA cytidine deaminase and functions independently of HIV reverse transcriptase (2004), Nucleic Acids Res., 32, 2421-2429.
[Monajemi 2012] Monajemi, M.; Woodworth, C.F.; Benkaroun, J.; Grant, M.; Larijani, M. Emerging complexities of APOBEC3G action on immunity and viral fitness during HIV infection and treatment (2012), Retrovirology, 9, 35.
[Lu 2015] Lu, X.; Zhang, T.; Xu, Z.; Liu, S.; Zhao, B.; Lan, W.; Wang, C.; Ding, J.; Cao, C. Crystal structure of DNA cytidine deaminase ABOBEC3G catalytic deamination domain suggests a binding mode of full-length enzyme to single-stranded DNA (2015), J. Biol. Chem., 290, 4010-4021.
[Holtz 2013] Holtz, C.M.; Sadler, H.A.; Mansky, L.M. APOBEC3G cytosine deamination hotspots are defined by both sequence context and single-stranded DNA secondary structure (2013), Nucleic Acids Res., 41, 6139-6148.
[Zhu 2015] Zhu, Y.P.; Peng, Z.G.; Wu, Z.Y.; Li, J.R.; Huang, M.H.; Si, S.Y.; Jiang, J.D. Host APOBEC3G protein inhibits HCV replication through direct binding at NS3 (2015), PLoS ONE, 10, e0121608.
[Adolph 2018] Adolph, M.B.; Love, R.P.; Chelico, L. Biochemical basis of APOBEC3 deoxycytidine deaminase activity on diverse DNA substrates (2018), ACS Infect. Dis., 4, 224-238 .
[Maiti 2018] Maiti, A.; Myint, W.; Kanai, T.; Delviks-Frankenberry, K.; Sierra Rodriguez, C.; Pathak, V.K.; Schiffer, C.A.; Matsuo, H. Crystal structure of the catalytic domain of HIV-1 restriction factor APOBEC3G in complex with sDNA (2018), Nat. Commun., 9, 2460 .